butanoate(out) + estrone 3-sulfate(in) = butanoate(in) + estrone 3-sulfate(out)
Rhea reaction RHEA:72051

Left side:
- butanoate [butyrate] (outside): CHEBI:17968; formula C4H7O2, charge -1; SMILES CCCC(=O)[O-]
- estrone 3-sulfate [estrone 3-sulfate(1−)] (inside): CHEBI:60050; formula C18H21O5S, charge -1; SMILES C[C@]12CC[C@@H]3c4ccc(OS(=O)(=O)[O-])cc4CC[C@H]3[C@@H]1CCC2=O
Right side:
- butanoate [butyrate] (inside): CHEBI:17968; formula C4H7O2, charge -1; SMILES CCCC(=O)[O-]
- estrone 3-sulfate [estrone 3-sulfate(1−)] (outside): CHEBI:60050; formula C18H21O5S, charge -1; SMILES C[C@]12CC[C@@H]3c4ccc(OS(=O)(=O)[O-])cc4CC[C@H]3[C@@H]1CCC2=O
Reaction SMILES (left to right): CCCC(=O)[O-].[H][C@@]12CCC3=C(C=CC(OS(=O)(=O)[O-])=C3)[C@@]1([H])CC[C@]1(C)C(=O)CC[C@@]21[H]>>CCCC(=O)[O-].[H][C@@]12CCC3=C(C=CC(OS(=O)(=O)[O-])=C3)[C@@]1([H])CC[C@]1(C)C(=O)CC[C@@]21[H]
Status: approved, transport across a membrane, chemically balanced.

Enzymes curated in Swiss-Prot (2 proteins, 2 organisms):
- Homo sapiens (Human): SLC22A9, Organic anion transporter 7 (Q8IVM8; experimental; PMID:17393504, PMID:28945155)
- Bos taurus (Bovine): SLC22A9, Organic anion transporter 7 (Q2KIV1; by similarity)

Literature: PMID:17393504
